Regulon: YcjW regulon
Organism: Listeria innocua Clip11262
Source: RegPrecise 3
Regulator type: Transcription factor
Regulation mode: repressor
Size: 9 genes in 3 operons
Method: comparative genomics reconstruction; positions are relative to the first gene's start codon
Biological process: Sugar utilization
Regulator family: LacI
Regulator locus tag: lin2974
Regulog: YcjW - Listeriaceae

Regulated operons:
- ycjW. Site: AACCGGGAGCGCTCCCACAA at -210 (score 6.2). Genes: ycjW (lin2974): Hypothetical sugar utilization transcriptional regulator YcjW, LacI family.
- sucP. Site: TTGTGGGAGCGCTCCCGGTT at -32 (score 6.2). Genes: sucP (lin2973): Putative sucrose phosphorylase (EC 2.4.1.7).
- ycjN-ycjO-ycjP-ycjQ-lin2968-ycjS-ycjT. Site: AACTGGGAGCGATTCCATAA at -78 (score 5.7). Genes: ycjN (lin2972): Sugar ABC transport system, periplasmic binding protein YcjN; ycjO (lin2971): Sugar ABC transport system, permease protein YcjO; ycjP (lin2970): Sugar ABC transport system, permease protein YcjP; ycjQ (lin2969): Zinc-type alcohol dehydrogenase YcjQ; lin2968: Sugar phosphate isomerases/epimerases family protein YcjR; ycjS (lin2967): Putative oxidoreductase YcjS (EC 1.-.-.-), NADH-binding; ycjT (lin2966): Uncharacterized sugar phosphorylase (EC 2.4.1.-).
